conserved hypothetical protein (PA5024); also called ytnM

Organism: Pseudomonas aeruginosa PAO1
Location: Cytoplasmic Membrane